MNXR104961: Thiosulfate Dehydrogenase Demethylmenaquinol 8 periplasm

Reaction: 2 PMF [side 1] + thiosulfate [side 1] + 2-demethylmenaquinol-8 [side 2] = 2 PMF [side 2] + hydrogen sulfide [side 1] + 2 H(+) [side 1] + 2-demethylmenaquinone-8 [side 2] + sulfite [side 1]
Mass and charge balanced. Transport between compartments.
Compounds:
- PMF (MNXM01; mnx:PMF), H, charge 1, SMILES [H+]
- thiosulfate (MNXM1094289; chebi:33542), HO3S2, charge -1, SMILES [H]SS(=O)(=O)[O-]
- 2-demethylmenaquinol-8 (MNXM558; chebi:61873), C50H72O2, charge 0, SMILES CC(C)=CCC/C(C)=C/CC/C(C)=C/CC/C(C)=C/CC/C(C)=C/CC/C(C)=C/CC/C(C)=C/CC/C(C)=C/CC1=CC(O)=C2C=CC=CC2=C1O
- hydrogen sulfide (MNXM1366460; chebi:29919), HS, charge -1, SMILES [H][S-]
- H(+) (MNXM1; mnx:PROTON), H, charge 1, SMILES [H+]
- 2-demethylmenaquinone-8 (MNXM2178; chebi:48455), C50H70O2, charge 0, SMILES CC(C)=CCC/C(C)=C/CC/C(C)=C/CC/C(C)=C/CC/C(C)=C/CC/C(C)=C/CC/C(C)=C/CC/C(C)=C/CC1=CC(=O)C2=CC=CC=C2C1=O
- sulfite (MNXM726339; chebi:17359), O3S, charge -2, SMILES O=S([O-])[O-]

The same reaction in each source database:
- BiGG TSULDHpp2 (Thiosulfate Dehydrogenase Demethylmenaquinol 8 periplasm): 2-Demethylmenaquinone 8 [cytosol] + 2 H+ [cytosol] + Hydrogen sulfide [periplasm] + Sulfite [periplasm] = 2-Demethylmenaquinol 8 [cytosol] + 2 H+ [periplasm] + Thiosulfate [periplasm]
